Drug: Octenidine (INN)
KEGG drug D08289

## Properties
  Formula: C36H62N4
  Exact mass: 550.4974
  Mol weight: 550.90

## Efficacy
  Antiseptic, Disinfectant

## Classification
  Anatomical Therapeutic Chemical (ATC) classification > A ALIMENTARY TRACT AND METABOLISM > A01 STOMATOLOGICAL PREPARATIONS > A01A STOMATOLOGICAL PREPARATIONS > A01AB Antiinfectives and antiseptics for local oral treatment > A01AB24 Octenidine
  Anatomical Therapeutic Chemical (ATC) classification > R RESPIRATORY SYSTEM > R02 THROAT PREPARATIONS > R02A THROAT PREPARATIONS > R02AA Antiseptics > R02AA21 Octenidine

## Comment
  ATC code: A01AB24 R02AA21
  Chemical structure group: DG01888

## Cross-references
  CAS: 71251-02-0
  PubChem: 96024976
  LigandBox: D08289
  NIKKAJI: J19.055A
